# Nirogacestat hydrobromide (USAN)
KEGG drug D11453
Also called: Ogsiveo (TN)

[Properties]
Formula: C27H41F2N5O. 2HBr
Exact mass: 649.1802
Mol weight: 651.47

[Efficacy]
Antineoplastic, gamma-Secretase inhibitor

[Targets]
PSEN1/PSENEN/NCSTN/APH1A

[Pathways of the targets]
Wnt signaling pathway (hsa04310)
Notch signaling pathway (hsa04330)

[Metabolism]
Enzyme: CYP3A4; CYP2C19, CYP2C9, CYP2D6

[Class]
Metabolizing enzyme substrate
DG01642  CYP2C9 substrate
DG01639  CYP2C19 substrate
DG01644  CYP2D6 substrate
DG01633  CYP3A/CYP3A4 substrate
DG02913  CYP3A4 substrate

[Classification]
Anatomical Therapeutic Chemical (ATC) classification > L ANTINEOPLASTIC AND IMMUNOMODULATING AGENTS > L01 ANTINEOPLASTIC AGENTS > L01X OTHER ANTINEOPLASTIC AGENTS > L01XX Other antineoplastic agents > L01XX81 Nirogacestat
USP drug classification > Antineoplastics > Antineoplastics, Other > Antineoplastics, Miscellaneous > Nirogacestat
Drug groups > Metabolizing enzyme substrate > DG01642  CYP2C9 substrate > DG03016  Nirogacestat
Drug groups > Metabolizing enzyme substrate > DG01639  CYP2C19 substrate > DG03016  Nirogacestat
Drug groups > Metabolizing enzyme substrate > DG01644  CYP2D6 substrate > DG03016  Nirogacestat
Drug groups > Metabolizing enzyme substrate > DG01633  CYP3A/CYP3A4 substrate > DG02913  CYP3A4 substrate > DG03016  Nirogacestat
Target-based classification of drugs > Peptidases and inhibitors > Aspartic peptidases > Presenilin family > PSEN1/PSENEN/NCSTN/APH1A
New drug approvals in the USA [br08319.html] > New molecular entities and new therapeutic biological products
New drug approvals in Europe [br08329.html] > European public assessment reports (EPAR) authorised medicine
New drug approvals in the USA, Europe and Japan [br08328.html] > Approval dates by FDA, EMA and PMDA
Drug metabolizing enzymes and transporters [br08309.html] > Drug metabolizing enzymes

[Comment]
Treatment of desmoid tumors
ATC code: L01XX81
Chemical structure group: DG03016
Product (DG03016): D11453<US>

[Cross-references]
PubChem: 384585430
